# IolR regulon

Organism: Rhodococcus sp. RHA1
Source: RegPrecise 3
Regulator type: Transcription factor
Size: 17 genes in 6 operons
Method: comparative genomics reconstruction; positions are relative to the first gene's start codon

Regulated operons:
- iolT-usp-iolG4-iolG2. Site: GCTTTGTTCGGACATAAA at -61 (score 4.7). Genes: iolT (RHA1_ro03889): Myo-inositol transporter, MFS family; usp (RHA1_ro03888): universal stress protein; iolG4 (RHA1_ro03887): possible inositol 2-dehydrogenase; iolG2 (RHA1_ro03886): Myo-inositol 2-dehydrogenase (EC 1.1.1.18).
- oxiA. Site: CGAATGTCTTAACATATA at -26 (score 4.3). Genes: oxiA (RHA1_ro00218): putative myo-inositol 2-dehydrogenase.
- iolG3. Site: ACTTTGTCAGCACAAACG at -89 (score 4.9). Genes: iolG3 (RHA1_ro03822): Myo-inositol 2-dehydrogenase (EC 1.1.1.18).
- iolTA. Site: CTAATGTCCAGACAAACT at -105 (score 5.1). Genes: iolTA (RHA1_ro01347): Inositol ABC transport system sugar-binding protein.
- iolR-iolP. Sites: CTCCTGTCAAGACTTTGT at -122 (score 3.3); ACTTTGTCCTGACATTAT at -111 (score 5.2). Genes: iolR (RHA1_ro01349): Inositol utilization transcriptional regulator, GntR family; iolP (RHA1_ro01348): major facilitator family sugar permease.
- iolC-iolJ-iolB-iolD-iolE-iolG-iolH-iolA. Sites: ATAATGTCAGGACAAAGT at -37 (score 5.2); ACAAAGTCTTGACAGGAG at -26 (score 3.3). Genes: iolC (RHA1_ro01350): 5-keto-2-deoxygluconokinase (EC 2.7.1.92); iolJ (RHA1_ro01351): 5-keto-2-deoxy-D-gluconate-6 phosphate aldolase (EC 4.1.2.29); iolB (RHA1_ro01352): 5-deoxy-glucuronate isomerase (EC 5.3.1.-); iolD (RHA1_ro01353): Epi-inositol hydrolase (EC 3.7.1.-); iolE (RHA1_ro01354): Inosose dehydratase (EC 4.2.1.44); iolG (RHA1_ro01355): Myo-inositol 2-dehydrogenase (EC 1.1.1.18); iolH (RHA1_ro01356): putative sugar-phosphate epimerase/isomerase IolH; iolA (RHA1_ro01357): Methylmalonate-semialdehyde dehydrogenase (EC 1.2.1.27).

Biological process: Inositol utilization
Regulator family: GntR/Others
Regulator locus tag: RHA1_ro01349
Regulog: IolR - Nocardiaceae
